Caption: Inhibitory pathway of colchicine. Colchicine inhibits activation of purinergic P2X2/P2X7 receptors and blocks cation uptake and subsequent pro-inflammatory signaling cascades without affecting cell death. Colchicine also inhibits the NALP3 inflammasome pathway, the Rho/ROCK pathway via cytoskeleton rearrangement, and inhibits release of ROS, NO and TNFα. was created using BioRender.com (adapted from []).
Paper: Repurposing Drugs to Treat Heart and Brain Illness. Maranda S. Cantrell, et al. Pharmaceuticals (Basel). 2021 Jun;14(6):573. PMC8235459, F1
Pathway figure: Repurposing Drugs to Treat Heart and Brain Illness
